Synthesis of Primary BAs and Secondary BAs
Microbiome interplays in the gut-liver axis: implications for liver cancer pathogenesis and therapeutic insights. Xuran Wang, et al. Front Cell Infect Microbiol. 2025;15(NA). PMC11810975, F3

The synthesis of Primary BAs and Secondary BAs. The metabolic pathway of bile acids begins with the conversion of cholesterol in the liver into primary bile acids—cholic acid and chenodeoxycholic acid—via the enzyme cholesterol 7α-hydroxylase and other enzymatic reactions. These acids are subsequently conjugated with glycine or taurine to enhance solubility and functionality, and are then secreted into the intestine via bile. In the intestine, gut bacteria metabolize these primary bile acids into secondary bile acids such as deoxycholic and lithocholic acids, which are absorbed back into the bloodstream and returned to the liver for reuse through deconjugation, epimerization. This cyclic process, known as enterohepatic circulation, is essential for effective lipid digestion, cholesterol regulation, and liver function maintenance. Figure created with BioRender.com

Automatic matches of the figure's words to Homo sapiens gene names (unchecked): CYP27A1, CYP7B1, CYP7A1, CYP8B1, BAS, BAAT, OATP1
